Ortholog: 9-divinyl ether synthase
KEGG ortholog K17874
Symbol: CYP74D, DES
EC: 4.2.1.121

[Functional classification]
* KEGG Orthology (KO) > Brite Hierarchies > Protein families: metabolism > Cytochrome P450
* Enzymes > 4. Lyases > 4.2  Carbon-oxygen lyases > 4.2.1  Hydro-lyases > 4.2.1.121  colneleate synthase
* Cytochrome P450 > Cytochrome P450, plant type > CYP74 family

[References]
* Itoh A and Howe GA. Molecular cloning of a divinyl ether synthase. Identification as a CYP74 cytochrome P-450. J Biol Chem 276:3620-7 (2001) PMID:11060314 [CYP74D1]
